KLF6 (KLF transcription factor 6)
Homo sapiens, CollecTRI

Content: signed transcription factor to target gene interactions collected from curated and text-mined resources

Activated targets (21):
- IGF1R (insulin like growth factor 1 receptor): ExTRI, GEREDB, TRRUST; PMID 15131018, 18174288
- MSRA (methionine sulfoxide reductase A): ExTRI, NTNU curated; PMID 12824466, 16631529
- CXCL8 (C-X-C motif chemokine ligand 8): CytReg; PMID 24634218
- TXNIP (thioredoxin interacting protein): ExTRI, GEREDB, NTNU curated, TRRUST; PMID 19808645
- CGB8 (chorionic gonadotropin subunit beta 8): TRRUST; PMID 21799854
- PMAIP1 (phorbol-12-myristate-13-acetate-induced protein 1): ExTRI, TRRUST; PMID 22718761
- ENG (endoglin): ExTRI, NTNU curated; PMID 12433697
- VEGFA (vascular endothelial growth factor A): GEREDB; PMID 16778100
- PSG5 (pregnancy specific beta-1-glycoprotein 5): ExTRI, TRRUST; PMID 21799854, 23418492, 9083102
- CCL20 (C-C motif chemokine ligand 20): ExTRI, NTNU curated; PMID 21109018
- LAMA1 (laminin subunit alpha 1): ExTRI, GEREDB, NTNU curated, TRRUST; PMID 17141338
- ATF3 (activating transcription factor 3): DoRothEA-A, ExTRI, GOA, SIGNOR, TRRUST; PMID 18755691
- DAPK2 (death associated protein kinase 2): ExTRI, GEREDB, TFactS, TRRUST; PMID 18521079
- CDKN1A (cyclin dependent kinase inhibitor 1A): ExTRI, TRRUST; PMID 12740910, 15172991, 16230382, 17297474, 18822210, 19101139, 20430021, 22277651, 23085750
- KRT4 (keratin 4): ExTRI, NTNU curated; PMID 10802067
- NOS2 (nitric oxide synthase 2): DoRothEA-A, ExTRI, HTRI, TRRUST; PMID 12590140, 22711891, 23831683
- PSG3 (pregnancy specific beta-1-glycoprotein 3): ExTRI, TRRUST; PMID 21799854
- ALB (albumin): GEREDB; PMID 18822210
- CERS2 (ceramide synthase 2): ExTRI, TRRUST; PMID 22169644
- PLAU (plasminogen activator, urokinase): ExTRI, NTNU curated; PMID 10666204
- TP53 (tumor protein p53): GEREDB; PMID 17347668

Repressed targets (9):
- DLK1 (delta like non-canonical Notch ligand 1): ExTRI, GEREDB, SIGNOR; PMID 15917248
- BCL2L1 (BCL2 like 1): GEREDB; PMID 17347668
- PCNA (proliferating cell nuclear antigen): GEREDB; PMID 17297474
- SERPINA1 (serpin family A member 1): ExTRI, GEREDB; PMID 16431954
- CCND1 (cyclin D1): TRRUST; PMID 18822210
- MMP9 (matrix metallopeptidase 9): DoRothEA-A, ExTRI, HTRI, TRRUST; PMID 17071613, 22211962
- PTTG1 (PTTG1 regulator of sister chromatid separation, securin): ExTRI, TRRUST; PMID 20116377, 23977008
- PPARG (peroxisome proliferator activated receptor gamma): ExTRI, GEREDB, NTNU curated; PMID 19808645, 24385430
- TGFB1 (transforming growth factor beta 1): CytReg, ExTRI, GEREDB, NTNU curated; PMID 16611854, 18615188, 19076057, 9837963

Targets with no sign in the literature, counted as activated by default (30):
- KRT12 (keratin 12): ExTRI, GEREDB, TRRUST; PMID 12407152
- KAT2B (lysine acetyltransferase 2B): ExTRI; PMID 16230382
- CXCL2 (C-X-C motif chemokine ligand 2): CytReg; PMID 24634218
- SAMHD1 (SAM and HD domain containing deoxynucleoside triphosphate triphosphohydrolase 1): ExTRI; PMID 16318580
- CCL2 (C-C motif chemokine ligand 2): CytReg, IntAct; PMID 24634218
- IGF1 (insulin like growth factor 1): ExTRI; PMID 12358767
- PLG (plasminogen): ExTRI; PMID 10666204
- INSR (insulin receptor): ExTRI; PMID 15131018, 24281069
- JUN (Jun proto-oncogene, AP-1 transcription factor subunit): ExTRI; PMID 22961688
- LCOR (ligand dependent nuclear receptor corepressor): ExTRI; PMID 22277651
- A2M (alpha-2-macroglobulin): ExTRI; PMID 16431954
- TUBA1A (tubulin alpha 1a): ExTRI; PMID 20123021
- GSK3B (glycogen synthase kinase 3 beta): ExTRI; PMID 23085750
- IRF9 (interferon regulatory factor 9): ExTRI; PMID 16318580
- MDGA2 (MAM domain containing glycosylphosphatidylinositol anchor 2): ExTRI; PMID 23010425
- GCK (glucokinase): ExTRI; PMID 22095588
- LTC4S (leukotriene C4 synthase): TRRUST; PMID 10722737
- TFPI2 (tissue factor pathway inhibitor 2): ExTRI, TRRUST; PMID 18053161
- FHIT (fragile histidine triad diadenosine triphosphatase): ExTRI; PMID 15131018
- WEE1 (WEE1 G2 checkpoint kinase): ExTRI; PMID 15735666
- CDH1 (cadherin 1): ExTRI, TRRUST; PMID 16702959, 22277651
- NFKBIA (NFKB inhibitor alpha): IntAct; PMID 24634218
- CTSG (cathepsin G): ExTRI; PMID 21799854
- ACVRL1 (activin A receptor like type 1): ExTRI; PMID 23048070
- ADCYAP1 (adenylate cyclase activating polypeptide 1): ExTRI; PMID 10646500, 21329727
- ASAH1 (N-acylsphingosine amidohydrolase 1): TRRUST; PMID 16500425
- FSHB (follicle stimulating hormone subunit beta): ExTRI; PMID 20553777
- GSTP1 (glutathione S-transferase pi 1): ExTRI; PMID 16431954
- CTSB (cathepsin B): ExTRI; PMID 16431954
- ADRA1D (adrenoceptor alpha 1D): ExTRI; PMID 16431954
